Kinase or kinase group: EGFR (epidermal growth factor receptor)
Organism: Mus musculus
Source: Phospho.ELM

Substrates and sites (3):
- Egfr (epidermal growth factor receptor): Y1069 RVKEDAFLQRYSSDPTGAVTE; PMID 10635327
- Eps15 (EGFR pathway substrate 15): Y850 DPSNFANFSAYPSEEDMIEWA; PMID 10953014
- Gab1 (growth factor receptor bound protein 2-associated protein 1): Y285 PSSTEADGELYTFNTPSGTAG; Y307 ETQMRHVSISYDIPPTPGNTY; Y373 PRTASDTDSSYCIPPPAGMTP; Y407 LRKDASSQDCYDIPRTFPSDR; Y448 GVSGEELDENYVPMNPNSPPR; Y473 SFTEPIQEPNYVPMTPGTFDF; Y590 SSDSHDSEENYVPMNPNLSGE; Y628 NKPKGDKQVEYLDLDLDSGKS; Y660 GSSMADERVDYVVVDQQKTLA; PMID 10734310
